Pathway figure: Potential Protective Role of RUNX1 in Nonalcoholic Fatty Liver Disease
Paper: The Potential Protective Role of RUNX1 in Nonalcoholic Fatty Liver Disease. Laia Bertran, et al. Int J Mol Sci. 2021 May;22(10):5239. PMC8156882, F1

Caption: RUNX1 is involved in inflammation-mediated NAFLD. Harmful eating habits lead to high levels of circulating triglycerides (TAG), which accumulate in the liver, causing oxidative stress and inflammation. These two processes activate RUNX1, which turns on the angiogenesis pathway to try to repair injuries. At the same time, there is a growth of the adipose tissue that releases free fatty acids (FFA) that reach the liver, leading to lipotoxicity that promotes inflammation. A persistent inflammation state inhibits the tissue remodeling and promotes the release of pro-inflammatory cytokines, which leads to liver tissue damage and enhances the progression of NAFLD to NASH [,,,,]. On the other hand, it was also shown that RUNX1 is a positive regulator of TLR4, signaling for the induction of the inflammatory response []. TLR are involved in the NAFLD pathogenesis [].
